MNXR196294: S-adenosyl-L-methionine:geranyl-diphosphate 2-C-methyltransferase

Reaction: (2E)-geranyl diphosphate + S-adenosyl-L-methionine = S-adenosyl-L-homocysteine + H(+) + (E)-2-methylgeranyl diphosphate
Mass and charge balanced.
Compounds:
- (2E)-geranyl diphosphate (MNXM100; chebi:58057), C10H17O7P2, charge -3, SMILES CC(C)=CCC/C(C)=C/COP(=O)([O-])OP(=O)([O-])[O-]
- S-adenosyl-L-methionine (MNXM1363767; chebi:59789), C15H23N6O5S, charge 1, SMILES C[S+](CC[C@H]([NH3+])C(=O)[O-])C[C@H]1O[C@@H](N2C=NC3=C2N=CN=C3N)[C@H](O)[C@@H]1O
- S-adenosyl-L-homocysteine (MNXM1102167; chebi:57856), C14H20N6O5S, charge 0, SMILES NC1=NC=NC2=C1N=CN2[C@@H]1O[C@H](CSCC[C@H]([NH3+])C(=O)[O-])[C@@H](O)[C@H]1O
- H(+) (MNXM1; mnx:PROTON), H, charge 1, SMILES [H+]
- (E)-2-methylgeranyl diphosphate (MNXM3126; chebi:61984), C11H19O7P2, charge -3, SMILES CC(C)=CCC/C(C)=C(\C)COP(=O)([O-])OP(=O)([O-])[O-]
EC numbers: 2.1.1.255 (geranyl diphosphate 2-C-methyltransferase)

The same reaction in each source database:
- KEGG R09940 (S-adenosyl-L-methionine:geranyl-diphosphate 2-C-methyltransferase): S-Adenosyl-L-methionine + Geranyl diphosphate <=> S-Adenosyl-L-homocysteine + (E)-2-Methylgeranyl diphosphate
- MetaCyc RXN-12975: S-adenosyl-L-methionine + geranyl diphosphate => S-adenosyl-L-homocysteine + (E)-2-methylgeranyl diphosphate + H+
- Rhea 32519: (2E)-geranyl diphosphate + S-adenosyl-L-methionine = (E)-2-methylgeranyl diphosphate + S-adenosyl-L-homocysteine + H(+)
- ModelSEED rxn16780 (S-adenosyl-L-methionine:geranyl-diphosphate 2-C-methyltransferase; R09940; geranyl diphosphate 2-C<.i>-methyltransferase): S-Adenosyl-L-methionine + Geranyldiphosphate = S-Adenosyl-homocysteine + H+ + (E)-2-Methylgeranyl diphosphate
